Organism: Enterobacteriales
Source: RegPrecise 3
Regulator type: RNA regulatory element
Genomes: Erwinia carotovora subsp. atroseptica SCRI1043 (1 genes); Klebsiella pneumoniae subsp. pneumoniae MGH 78578 (1 genes); Serratia proteamaculans 568 (1 genes); Escherichia coli str. K-12 substr. MG1655 (1 genes); Erwinia amylovora ATCC 49946 (1 genes)

Regulated gene orthologs, most conserved first:
- lysC (Aspartokinase (EC 2.7.2.4)): 5 of 5 genomes (ECA3981, KPN_04412, Spro_4479, b4024, EAM_0253)

Regulog: Lysine - Enterobacteriales
Biological process: Lysine biosynthesis
Effector: Lysine
Regulator family: RF00168
